EC 1.4.1.24: 3-dehydroquinate synthase II

Other names: DHQ synthase II
Class: Oxidoreductases (EC 1.-.-.-) > Acting on the CH-NH2 group of donors (EC 1.4.-.-) > With NAD(+) or NADP(+) as acceptor (EC 1.4.1.-)
Reaction catalysed:
- 2-amino-2,3,7-trideoxy-D-lyxo-hept-6-ulosonate + NAD(+) + H2O = 3-dehydroquinate + NH4(+) + NADH + H(+)
Rhea reactions: 2-amino-2,3,7-trideoxy-D-lyxo-hept-6-ulosonate + NAD(+) + H2O = 3-dehydroquinate + NH4(+) + NADH + H(+) (RHEA:25956)
Comments:
- The enzyme, which was isolated from the archaeon Methanocaldococcus jannaschii, plays a key role in an alternative pathway for the biosynthesis of 3-dehydroquinate (DHQ), an intermediate of the canonical pathway for the biosynthesis of aromatic amino acids.
- The enzyme catalyzes a two-step reaction - an oxidative deamination, followed by cyclization.

Swiss-Prot proteins (31 in 31 organisms):
- Archaeoglobus fulgidus (strain ATCC 49558 / DSM 4304 / JCM 9628 / NBRC 100126 / VC-16): aroB' (O30010)
- Cenarchaeum symbiosum (strain A): aroB' (A0RU27)
- Haloarcula marismortui (strain ATCC 43049 / DSM 3752 / JCM 8966 / VKM B-1809) (Halobacterium marismortui): aroB' (Q5V143)
- Halobacterium salinarum (strain ATCC 29341 / DSM 671 / R1): aroB' (B0R336)
- Halobacterium salinarum (strain ATCC 700922 / JCM 11081 / NRC-1) (Halobacterium halobium): aroB' (Q9HSB6)
- Haloquadratum walsbyi (strain DSM 16790 / HBSQ001): aroB' (Q18DY6)
- Korarchaeum cryptofilum (strain OPF8): aroB' (B1L5W7)
- Methanobrevibacter smithii (strain ATCC 35061 / DSM 861 / OCM 144 / PS): aroB' (A5UJ82)
- Methanocaldococcus jannaschii (strain ATCC 43067 / DSM 2661 / JAL-1 / JCM 10045 / NBRC 100440) (Methanococcus jannaschii): aroB' (Q58646)
- Methanocella arvoryzae (strain DSM 22066 / NBRC 105507 / MRE50): aroB' (Q0W131)
- Methanococcoides burtonii (strain DSM 6242 / NBRC 107633 / OCM 468 / ACE-M): aroB' (Q12UJ7)
- Methanococcus aeolicus (strain ATCC BAA-1280 / DSM 17508 / OCM 812 / Nankai-3): aroB' (A6UW69)
- Methanococcus maripaludis (strain C5 / ATCC BAA-1333): aroB' (A4G0J1)
- Methanococcus maripaludis (strain C6 / ATCC BAA-1332): aroB' (A9A8T5)
- Methanococcus maripaludis (strain C7 / ATCC BAA-1331): aroB' (A6VHZ4)
- Methanococcus maripaludis (strain DSM 14266 / JCM 13030 / NBRC 101832 / S2 / LL): aroB' (Q6M1B0)
- Methanococcus vannielii (strain ATCC 35089 / DSM 1224 / JCM 13029 / OCM 148 / SB): aroB' (A6URJ1)
- Methanocorpusculum labreanum (strain ATCC 43576 / DSM 4855 / Z): aroB' (A2SU08)
- Methanoculleus marisnigri (strain ATCC 35101 / DSM 1498 / JR1): aroB' (A3CV31)
- Methanopyrus kandleri (strain AV19 / DSM 6324 / JCM 9639 / NBRC 100938): aroB' (Q8TVI1)
- Methanoregula boonei (strain DSM 21154 / JCM 14090 / 6A8): aroB' (A7I8L5)
- Methanosarcina acetivorans (strain ATCC 35395 / DSM 2834 / JCM 12185 / C2A): aroB' (Q8THC5)
- Methanosarcina barkeri (strain Fusaro / DSM 804): aroB' (Q46DZ8)
- Methanosarcina mazei (strain ATCC BAA-159 / DSM 3647 / Goe1 / Go1 / JCM 11833 / OCM 88) (Methanosarcina frisia): aroB' (Q8PXE8)
- Methanosphaera stadtmanae (strain ATCC 43021 / DSM 3091 / JCM 11832 / MCB-3): aroB' (Q2NI00)
- Methanosphaerula palustris (strain ATCC BAA-1556 / DSM 19958 / E1-9c): aroB' (B8GF73)
- Methanospirillum hungatei JF-1 (strain ATCC 27890 / DSM 864 / NBRC 100397 / JF-1): aroB' (Q2FQ51)
- Methanothermobacter thermautotrophicus (strain ATCC 29096 / DSM 1053 / JCM 10044 / NBRC 100330 / Delta H) (Methanobacterium thermoautotrophicum): aroB' (O26680)
- Methanothrix thermoacetophila (strain DSM 6194 / JCM 14653 / NBRC 101360 / PT) (Methanosaeta thermophila): aroB' (A0B6K6)
- Natronomonas pharaonis (strain ATCC 35678 / DSM 2160 / CIP 103997 / JCM 8858 / NBRC 14720 / NCIMB 2260 / Gabara) (Halobacterium pharaonis): aroB' (Q3IRN3)
- Nitrosopumilus maritimus (strain SCM1): aroB' (A9A235)
